A KEGG ortholog group

Pathways
* Efferocytosis (map04148)

Diseases
* Monocarboxylate transporter 1 deficiency (H01248)
* Familial hyperinsulinemic hypoglycemia (H01267)

Functional classification
* KEGG Orthology (KO) > Brite Hierarchies > Protein families: signaling and cellular processes > Transporters
* KEGG Orthology (KO) > Brite Hierarchies > Protein families: signaling and cellular processes > Exosome
* Transporters > Solute carrier family (SLC) > SLC16: Monocarboxylate transporter
* Transporters > Major facilitator superfamily (MFS) > Organic acid transporters > Monocarboxylate transporter (MCT) family
* Exosome > Exosomal proteins > Exosomal proteins of microglial cells

Name of this ortholog: MFS transporter, MCT family, solute carrier family 16 (monocarboxylic acid transporters), member 1
KEGG ortholog K08179
Symbol: SLC16A1

Genes in model organisms
* Homo sapiens (human): SLC16A1
* Mus musculus (house mouse): Slc16a1
* Rattus norvegicus (rat): Slc16a1
* Danio rerio (zebrafish): slc16a1a, slc16a1b

Cross-references
* TC: 2.A.1.13

References
* Takanaga H et al. cDNA cloning and functional characterization of rat intestinal monocarboxylate transporter. Biochem Biophys Res Commun 217:370-7 (1995) PMID:8526936
* Halestrap AP. The SLC16 gene family - structure, role and regulation in health and disease. Mol Aspects Med 34:337-49 (2013) doi:10.1016/j.mam.2012.05.003
